Organism: Staphylococcus epidermidis (strain ATCC 12228 / FDA PCI 1200)

Sub-pathway: D-galactose 6-phosphate and beta-D-glucose from lactose 6-phosphate
Step 1 of 1: 6-phospho-beta-galactosidase, gene lacG (SE_1781), UniProt Q8CNF8, EC 3.2.1.85
  a 6-phospho-beta-D-galactoside + H2O = D-galactose 6-phosphate + an alcohol [RHEA:24568]
  Evidence for the pathway: by sequence model

Pathway: lactose degradation (carbohydrate metabolism) in Staphylococcus epidermidis (strain ATCC 12228 / FDA PCI 1200).
